# Secondary lymphoid tissues
Organism: Homo sapiens
Source: UniProt tissue, tissue

Members (3):
- ADAM28, FCMR, FCRLA